Automatic matches of the figure's words to Homo sapiens gene names (unchecked): GREM1, SHH, SIL1

Caption: Schematic of proposed interactions between (a) SHH signaling and HEMF secretion of BMP4 and GREM1 and between (b) HEMF secreted factors, epithelial phenotypes and BMP signaling. (a) Untreated HEMFs constitutively secrete GREM1 and secrete BMP4 in response to SHH. GREM1 secretion may interfere with detection of BMP4 in stimulated HEMFs. (b) Unstimulated HEMF secreted factors increase epithelial cell thickness and basal cell proliferation in part via GREM1 secretion with contribution of additional unidentified factors. The effects of GREM1 in this model may be a direct effect on the squamous epithelium. Activated BMP signaling in the squamous epithelium may be a secondary consequence of unidentified pathway. HEMF, human esophageal myofibroblast.
Paper: Human esophageal myofibroblast secretion of bone morphogenetic proteins and GREMLIN1 and paracrine regulation of squamous epithelial growth. Chunying Zhang, et al. Sci Rep. 2018;8:12354. PMC6098060, Figure 9
Pathway figure: Schematic of proposed interactions between (a) SHH signaling and HEMF secretion of BMP4 and GREM1 and between (b) HEMF secreted factors, epithelial phenotypes and BMP signaling
